Interleukin-1- Receptor Kinase 4 Inhibition: Achieving Immunomodulatory Synergy to Mitigate the Impact of COVID-19
Interleukin-1- Receptor Kinase 4 Inhibition: Achieving Immunomodulatory Synergy to Mitigate the Impact of COVID-19. Akash Gupta, et al. Front Immunol. 2021;12:693085. PMC8262608, F1

Signaling pathway involving interleukin 1 associated receptor kinase 4 (IRAK4). IRAK-4 is a serine, threonine kinase that is a key intracellular signaling node downstream of myddosome-associated toll-like receptors (TLRs), which is depicted as myeloid differentiation primary response 88 (MyD88), and the IL-1 family receptors (IL-1R, IL-18R and IL-33R). Activation of the IRAK4 pathway triggers an inflammatory chemokine and cytokine cascade that is important in innate immunity. This is mediated through the recruitment and activation of Tumor Necrosis Factor (TNF) receptor associated factor 6 (TRAF6). The TRAF6 adaptor protein is able to interact and induce the translocation of transcription factor nuclear factor kappa B (NF-kB) to the nucleus, resulting in transcriptional activation of genes encoding cytokines and chemokines. Additionally, TRAF6 can induce a pathway through mitogen-activation protein kinases (MAPK) that leads to activator protein 1 (AP-1)- induced gene expression of pro-inflammatory cytokines. In addition, ssRNA fragments from SARS-CoV-2 virus can activate the IRAK4 pathway as shown via TLR7 and TLR8, which are membrane bound on an endosome, as shown. As shown, an IRAK-4 inhibitor will inhibit this inflammatory chemokine and cytokine cascade. This pathway can be activated by other cytokines or by the recognition of TLRs with pathogen-associated molecular patterns (PAMPs) on viruses, bacteria (e.g. lipopolysaccharide (LPS) on gram negative bacteria and TLR4), and other foreign molecules.

Text mining of the figure suggests these Homo sapiens genes: TLR1, TLR5, TLR2, TLR6, IRAK4, TLR4, MYD88, TRAF6, IL33, TLR7, TLR8
Text mining of the figure suggests these Mus musculus genes: Tlr1, Tlr5, Tlr2, Tlr6, Irak4, Myd88, Traf6, Tlr7, Tlr8
